Phencyclidine-Related Disorders
Organism: Homo sapiens
Source: DisGeNet, disease

Members (7):
- APOL2, CALM1, CALM2, CAMK2B, FDFT1, GCC1, SCARB1